Type: protein
Organism: Homo sapiens

Targets:
1. [this protein] up-regulates the activity of [this protein] by phosphorylation at Tyr724, Tyr760, Tyr648, Tyr577, Tyr647. PMID 11294897
2. [this protein] up-regulates the activity of GLO1 by phosphorylation at Tyr136. PMID 34838714
3. [this protein] up-regulates the activity of MAP3K7 by phosphorylation. PMID 24466111
4. [this protein] up-regulates the activity of STAT1 by phosphorylation at Tyr701. PMID 10918587
5. [this protein] up-regulates the activity of STAT3 by phosphorylation at Tyr705. PMID 10918587
6. [this protein] down-regulates the activity of CILK1 by phosphorylation at Tyr15. PMID 30782830
7. [this protein] down-regulates the activity of [this protein] by phosphorylation at Tyr770. PMID 11294897
8. [this protein] destabilizes TET2 by phosphorylation at Tyr1902. PMID 33097695
9. [this protein] acts, with unknown effect, on PTEN by phosphorylation at Tyr240. PMID 22891331

Regulator: FGFR3
Identifier: P22607
Protein name: Fibroblast growth factor receptor 3